Organism: Homo sapiens

Regulation collected from pathway and interaction resources:
ASH2L+DPY30+KMT2D+RBBP5+SETD1A+SETD1B+WDR5 complex activates [this complex] [SIGNOR; PMID 28669924]
E2F5 (Transcription factor E2F5) activates [this complex] [SIGNOR; PMID 10783242]
RELA (Transcription factor p65) activates [this complex] [SIGNOR; PMID 10207072]
SNIP1 (Smad nuclear-interacting protein 1) inhibits [this complex] [SIGNOR; PMID 10887155]
TP53 (Cellular tumor antigen p53) activates [this complex] [SIGNOR; PMID 10207072]

Intercellular roles and location: intracellular, receptor

Target: CREBBP+EP300
Identifier: complex of Q09472_Q92793